Organism: Saccharomyces cerevisiae S288C

Components:
1. CAB3 (Coenzyme A biosynthesis protein 3, UniProt P36076)
2. CAB2 (Phosphopantothenate--cysteine ligase CAB2, UniProt P40506)
3. CAB4 (Phosphopantetheine adenylyltransferase, UniProt P53332)
4. CAB5 (Dephospho-CoA kinase CAB5, UniProt Q03941)

EC: 2.7.7.3, 6.3.2.5, 2.7.1.24
Evidence: biological system reconstruction evidence based on inference from background scientific knowledge used in manual assertion (ECO:0005547)
References: PMID 23789928

Complex: Coenzyme A-synthesizing protein complex
Complex Portal accession: CPX-396

Catalyses multiple steps in the coenzyme A (CoA) biosynthetic pathway, with the CAB3 protein potentially acting as a scaffold to which other enzymes bind. This may be a larger complex, also incorporating the Phosphopantothenoylcysteine decarboxylase complex (CPX-393) but this is not yet clear. The synthesis of CoA involves the phosphorylation of pantothenate (vitamin B5) to 4'-phosphopantothenate, to which a cysteine is then added to form 4'-phospho-N-pantothenoylcysteine (PCC). PPC is decarboxylated to 4'-phosphopantetheine by phosphopantothenoylcysteine decarboxylase (CPX-393). 4'-phosphopantetheine is adenylylated to form dephospho-CoA which is then phosphorylated to form coenzyme A.

Properties: Molecular weight = 330 kDa. CAB3 may be a homodimer in the complex.

Gene Ontology: dephospho-CoA kinase activity (GO:0004140); phosphopantothenate--cysteine ligase activity (GO:0004632); coenzyme A biosynthetic process (GO:0015937); pantetheine-phosphate adenylyltransferase activity (GO:0004595); CoA-synthesizing protein complex (GO:1990143)